Increase, Respiratory or Squamous Metaplasia leads to Increase, Cell Proliferation
Key event relationship 889, AOP-Wiki
Upstream event: Increase, Respiratory or Squamous Metaplasia
Downstream event: Increase, Cell Proliferation

Part of:
- Intracellular Acidification Induced Olfactory Epithelial Injury Leading to Site of Contact Nasal Tumors (AOP 136)